Class III Cys-based CDC25 phosphatases
Organism: Homo sapiens
Source: HGNC, mainclass

Members (3):
1. CDC25A, CDC25B, CDC25C